Pathway or functional system: Archaeal ribosomal proteins
Species: Bacteria and Archaea
Database: COG database 2024

Orthologous groups:
- RPS17A: Ribosomal protein S17E (COG1383; category translation, ribosomal structure and biogenesis; PDB 1RQ6)
- RPS4A: Ribosomal protein S4E (COG1471; category translation, ribosomal structure and biogenesis)
- RPL40A: Ribosomal protein L40E (COG1552; category translation, ribosomal structure and biogenesis; PDB 2AYJ)
- RPL42A: Ribosomal protein L44E (COG1631; category translation, ribosomal structure and biogenesis)
- RPL15A: Ribosomal protein L15E (COG1632; category translation, ribosomal structure and biogenesis)
- Rpl32e: Ribosomal protein L32E (COG1717; category translation, ribosomal structure and biogenesis)
- RPL18A: Ribosomal protein L18E (COG1727; category translation, ribosomal structure and biogenesis)
- RPS3A: Ribosomal protein S3AE (COG1890; category translation, ribosomal structure and biogenesis; PDB 4CUY)
- RPL30E: Ribosomal protein L30E (COG1911; category translation, ribosomal structure and biogenesis; PDB 1CK2)
- RPL43A: Ribosomal protein L37AE/L43A (COG1997; category translation, ribosomal structure and biogenesis; PDB 1JJ2)
- RPS27ae: Ribosomal protein S27AE (COG1998; category translation, ribosomal structure and biogenesis; PDB 2K4X)
- RPS24A: Ribosomal protein S24E (COG2004; category translation, ribosomal structure and biogenesis; PDB 1XN9)
- RPS8A: Ribosomal protein S8E (COG2007; category translation, ribosomal structure and biogenesis; PDB 2KCO)
- RPS27A: Ribosomal protein S27E (COG2051; category translation, ribosomal structure and biogenesis; PDB 1QXF)
- RPS28A: Ribosomal protein S28E/S33 (COG2053; category translation, ribosomal structure and biogenesis; PMID 17307853; PDB 1NE3)
- RPP1A: Ribosomal protein L12E/L44/L45/RPP1/RPP2 (COG2058; category translation, ribosomal structure and biogenesis)
- RPL24A: Ribosomal protein L24E (COG2075; category translation, ribosomal structure and biogenesis)
- RPL31A: Ribosomal protein L31E (COG2097; category translation, ribosomal structure and biogenesis)
- RPS6A: Ribosomal protein S6E (S10) (COG2125; category translation, ribosomal structure and biogenesis; PDB 4UER)
- RPL37A: Ribosomal protein L37E (COG2126; category translation, ribosomal structure and biogenesis)
- RPL21A: Ribosomal protein L21E (COG2139; category translation, ribosomal structure and biogenesis; PDB 4BYN)
- RPL19A: Ribosomal protein L19E (COG2147; category translation, ribosomal structure and biogenesis; PDB 4BYN)
- RPL20A: Ribosomal protein L20A (L18A) (COG2157; category translation, ribosomal structure and biogenesis; PDB 2JXT)
- RPL14A: Ribosomal protein L14E/L6E/L27E or RNA-binding protein OapB, contains KOW domain (COG2163; category translation, ribosomal structure and biogenesis; PMID 12198166, 32376692, 33619097; PDB 7K9B)
- RPL39: Ribosomal protein L39E (COG2167; category translation, ribosomal structure and biogenesis; PMID 16621811)
- RPL34A: Ribosomal protein L34E (COG2174; category translation, ribosomal structure and biogenesis; PDB 4BYN)
- RPS19A: Ribosomal protein S19E (S16A) (COG2238; category translation, ribosomal structure and biogenesis; PDB 2V7F)
- Rpl35A: Ribosomal protein L35AE/L33A (COG2451; category translation, ribosomal structure and biogenesis; PDB 1SQR)
- RPL13: Ribosomal protein L13E (COG4352; category translation, ribosomal structure and biogenesis)
- RPS26B: Ribosomal protein S26e (COG4830; category translation, ribosomal structure and biogenesis; PDB 3JAP)
- RPS25: Ribosomal protein S25e (COG4901; category translation, ribosomal structure and biogenesis; PDB 4UJF)
- RPS30: Ribosomal protein RPS30/eS30 (COG4919; category translation, ribosomal structure and biogenesis; PMID 22358840; PDB 7OLC_Se)
- Rsm22: Ribosomal protein RSM22 (predicted mitochondrial rRNA methylase) (COG5459; category translation, ribosomal structure and biogenesis)
